Kinetic measurements of one enzymatic reaction
Arabidopsis thaliana: xyloglucan-specific endo-beta-1,4-glucanase (EC 3.2.1.151), XTH31 (P93046). Source: Distinct catalytic capacities of two aluminium-repressed Arabidopsis thaliana xyloglucan endotransglucosylase/hydrolases, XTH15 and XTH31, heterologously produced in Pichia (PMID 25446234).
  - forward direction; rate law Michaelis-Menten; recombinant; pH 5.5, 20 °C; concentration(unknown compound) 0.65 mg/ml, concentration(Xyloglucan) 0 to 10.25 mg/ml, Km(Xyloglucan) 1.6 mg/ml
Bacteroides ovatus: xyloglucan-specific endo-beta-1,4-glucanase (EC 3.2.1.151), BACOVA_02653 (A7LXT7). Source: A discrete genetic locus confers xyloglucan metabolism in select human gut Bacteroidetes (PMID 24463512).
  - forward direction; rate law Michaelis-Menten; recombinant; pH 6, 37 °C; Km(Xyloglucan) 0.82 ± 0.17 mg/ml, concentration(unknown compound) 2e-07 to 2e-06 M, kcat/Km(Xyloglucan) 5.34e+08 1/(sec g l, concentration(Xyloglucan) 0 to 8 mg/ml, kcat 435.3 ± 25.6 s^-1
Bacteroides ovatus: alpha-N-arabinofuranosidase (EC 3.2.1.55), BACOVA_02654 (A7LXT8). Source: A discrete genetic locus confers xyloglucan metabolism in select human gut Bacteroidetes (PMID 24463512).
  - forward direction
  values for wildtype BoGH43B His-tagged, pH 6.0, 37.0 °C: kcat/Km(Xyloglucan) 0.024 l g^-1 s^-1
  values for wildtype BoGH43A His-tagged, pH 6.0, 37.0 °C: kcat/Km(Xyloglucan) 0.013 l g^-1 s^-1
Bacteroides ovatus: alpha-N-arabinofuranosidase (EC 3.2.1.55), BACOVA_02656 (A7LXU0). Source: A discrete genetic locus confers xyloglucan metabolism in select human gut Bacteroidetes (PMID 24463512).
  - forward direction
  values for wildtype BoGH43B His-tagged, pH 6.0, 37.0 °C: kcat/Km(Xyloglucan) 0.024 l g^-1 s^-1
  values for wildtype BoGH43A His-tagged, pH 6.0, 37.0 °C: kcat/Km(Xyloglucan) 0.013 l g^-1 s^-1
Paenibacillus sp.: xyloglucan-specific endo-beta-1,4-glucanase (EC 3.2.1.151), xeg74 (Q3MUH7). Source: Cloning and characterization of two xyloglucanases from Paenibacillus sp. strain KM21 (PMID 16332739).
  - forward direction; recombinant; pH 6, 45 °C; kcat 77.6 s^-1, concentration(Xyloglucan) 0.1 to 5 mg/ml, concentration(unknown compound) 0.0025 mg/ml, specific enz. activity 0.0007333 mol s^-1 g^-1, Km(Xyloglucan) 1.2 mg/ml
  - forward direction; recombinant; pH 6, 45 °C; concentration(Xyloglucan) 0.1 to 5 mg/ml, concentration(unknown compound) 0.0025 mg/ml, Km(Xyloglucan) 1 mg/ml, specific enz. activity 0.00083 mol s^-1 g^-1, kcat 65.6 s^-1
Paenibacillus sp.: xyloglucan-specific endo-beta-1,4-glucanase (EC 3.2.1.151), xeg5 (Q3MUH8). Source: Cloning and characterization of two xyloglucanases from Paenibacillus sp. strain KM21 (PMID 16332739).
  - forward direction; recombinant; pH 6, 45 °C; concentration(unknown compound) 0.0025 mg/ml, specific enz. activity 0.0003067 mol s^-1 g^-1, concentration(Xyloglucan) 0.1 to 5 mg/ml, Km(Xyloglucan) 2 mg/ml, kcat 12.7 s^-1

Reaction: H2O + Xyloglucan <-> Oligoxyloglucan (SABIO-RK)